# GINS complex subunit 4
KEGG ortholog K10735
Symbol: GINS4, SLD5

[Functional classification]
- KEGG Orthology (KO) > Brite Hierarchies > Protein families: genetic information processing > DNA replication proteins
- DNA replication proteins > Eukaryotic type > DNA Replication Initiation Factors > GINS complex

[Genes in model organisms]
- Homo sapiens (human): GINS4
- Mus musculus (house mouse): Gins4
- Drosophila melanogaster (fruit fly): Sld5
- Caenorhabditis elegans (nematode): sld-5
- Saccharomyces cerevisiae (budding yeast): SLD5
- Arabidopsis thaliana (thale cress): SLD5
- Rattus norvegicus (rat): Gins4
- Danio rerio (zebrafish): gins4
- Schizosaccharomyces pombe (fission yeast): sld5
- Oryza sativa japonica (Japanese rice): 4337776

[References]
- Takayama Y et al. GINS, a novel multiprotein complex required for chromosomal DNA replication in budding yeast. Genes Dev 17:1153-65 (2003) doi:10.1101/gad.1065903
